KDM4 (Histone 3 demethylases (JMJD2))
Signalling relations curated in SPIKE. Organism: Homo sapiens.

- Family with members: KDM4A, KDM4B, KDM4C, KDM4D
- Downstream: KDM4 activates (+) the regulation of H3K9-unmet by H3K9-met by demethylation, acting on H3K9-met [Chen 2010, PMID 20042601]